Ferricytochrome b1 (cpd00733) in ModelSEED biochemistry

formula C36H36FeN4O2, charge 5, mass 612.0

KEGG C00995

Consumed in:
- H2O + Pyruvate + Ferricytochrome b1 <=> CO2 + Acetate + 2 H+ + Ferrocytochrome b1 (rxn02253, EC 1.2.5.1)
- Formate + Ferricytochrome b1 <=> CO2 + H+ + Ferrocytochrome b1 (rxn02254, EC 1.2.2.1)
- Formate + 2 Ferricytochrome b1 <=> CO2 + H+ + 2 Ferrocytochrome b1 (rxn11978, EC 1.2.2.1)